Organism: Homo sapiens

Causal relations, from stimulus to outcome:
1. IL10 up-regulates the activity of IL10RA by binding.
  Evidence (PMID 26260587; Homo sapiens, macrophage): IL10 is a classic anti-inflammatory cytokine and its molecular signalling pathway has been well characterized in macrophages and T lymphocytes. Secreted IL10 cytokine binds to the IL10 receptor 1 (IL10R1) on membrane surfaces, and IL10R1 dimerizes with IL10R2 to exert its downstream effects.
2. PPARG (Peroxisome proliferator-activated receptor gamma) down-regulates STAT3 (indirect).
  Evidence (PMID 17681149; Homo sapiens, macrophage): Transcriptional repression of inflammatory response genes occurs by negative interference of PPARg with the nuclear factor kB (NF-kB), signal transducer and activator of transcription (STAT), and activating protein 1 (AP-1) signaling pathways
3. PPARG represses the expression of NfKb-p65/p50 (complex) (indirect).
  Evidence (PMID 17681149; Homo sapiens, macrophage): Transcriptional repression of inflammatory response genes occurs by negative interference of PPARg with the nuclear factor kB (NF-kB), signal transducer and activator of transcription (STAT), and activating protein 1 (AP-1) signaling pathways
4. PPARG increases the expression of IL10 by transcriptional regulation (indirect).
  Evidence (PMID 20553736): Pigment epithelium-derived factor induces interleukin-10 expression in human macrophages by induction of PPAR gamma.
5. PPARG up-regulates M2_polarization (phenotype) (indirect).
  Evidence (PMID 17681149; Homo sapiens): This mechanism is mainly operative in native monocytes that, in the presence of an appropriate M2 stimulus such as IL-4, can be primed by PPARg ligands to an enhanced M2 phenotype.
6. NfKb-p65/p50 (complex: NFKB1, RELA) increases the expression of SOCS3 by transcriptional regulation.
  Evidence (PMID 19643666; Homo sapiens): Expression of SOCS1 and SOCS3 is regulated primarily by activation of STAT1 and STAT3, respectively, although their expression can be mediated through other signaling cascades, including the mitogen activated protein kinase (MAPK) and nuclear factor-kappa B (NF-kappaB) pathways.
7. NfKb-p65/p50 (complex) up-regulates M1_polarization (phenotype) (indirect).
  Evidence (PMID 30060484; Homo sapiens): The bacterial endotoxin LPS is a known agonist of TLR2 that activates the expression of proinflammatory cytokines and the phosphorylation of MAPKs and NFκB [49]. In addition, the activation of the MAPK and NFκB signaling cascades drive inflammation and macrophage polarization.
8. NfKb-p65/p50 (complex) increases the expression of IL6 by transcriptional regulation (indirect).
  Evidence (PMID 20219869; Homo sapiens, skeletal muscle): Once in the nucleus, NF-kB can induce the transcription of iNOS, TNF-alpha, and IL-1, which may then promote further NF-kB activation, as well as elevate the expression of other inflammatory mediators such as CCL2 and IL-6.
9. NfKb-p65/p50 (complex) increases the expression of IL1B by transcriptional regulation (indirect).
  Evidence (PMID 20219869; Homo sapiens, skeletal muscle): Once in the nucleus, NF-kB can induce the transcription of iNOS, TNF-alpha, and IL-1, which may then promote further NF-kB activation, as well as elevate the expression of other inflammatory mediators such as CCL2 and IL-6.
10. NfKb-p65/p50 (complex) increases the expression of IL4 by transcriptional regulation (indirect).
  Evidence (PMID 15048722; Homo sapiens, T-lymphocyte): We demonstrate that NF-kappa B binds to the IL-4 promoter in vivo upon T cell activation. Inhibition of NF-kappa B nuclear translocation in living cells blocked binding of NF-kappa B to the IL-4 promoter. The data provide first evidence that NF-kappa B is directly involved in IL-4 transcription
11. NfKb-p65/p50 (complex) up-regulates the quantity of IL1B by transcriptional regulation.
  Evidence (PMID 8021507; Homo sapiens, U-937 cell): In these studies, we show that NF-kappa B induces transcription from the human pro-IL-1 beta (IL-1 beta) gene.
12. NfKb-p65/p50 (complex) up-regulates IL6 by transcriptional regulation (indirect).
  Evidence (PMID 20086235; Homo sapiens, macrophage): Both NF-κBs bind to a conserved DNA motif (80) that is found in numerous IL-1–responsive genes, in particular the ones encoding IκBα (81), IL-6 (82), IL-8 (18, 83,84), monocyte chemoattractant protein 1 (MCP1) (28), and cyclooxygenase 2 (COX2)
13. NfKb-p65/p50 (complex) increases the expression of TNF by transcriptional regulation (indirect).
  Evidence (PMID 20219869; Homo sapiens, skeletal muscle): Once in the nucleus, NF-kB can induce the transcription of iNOS, TNF-alpha, and IL-1, which may then promote further NF-kB activation, as well as elevate the expression of other inflammatory mediators such as CCL2 and IL-6.
14. IKK-complex (complex: IKBKB, CHUK, IKBKG) down-regulates IKK-complex (complex) by phosphorylation.
  Evidence (PMID 10195894; Homo sapiens): Once activated, ikkbeta autophosphorylated at a carboxyl-terminal serine cluster. Such phosphorylation decreased ikk activity and may prevent prolonged activation of the inflammatory response
15. IKK-complex (complex) up-regulates NfKb-p65/p50 (complex) by phosphorylation.
  Evidence (PMID 15489227; Homo sapiens): Chromatographic fractionation of cell extracts allowed the identification of two distinct enzymatic activities phosphorylating ser-536. Peak 1 represents an unknown kinase, whereas peak 2 contained ikkalpha, ikkbeta, ikkepsilon, and tbk1. collectively, our results provide evidence for at least five kinases that converge on ser-536 of p65 and a novel function for this phosphorylation site in the recruitment of components of the basal transcriptional machinery to the interleukin-8 promoter.
  Evidence (PMID 19609947; Homo sapiens, HEK-293 cell): Our data suggest that the stimulation of nfkb by akt is dependent on the phosphorylation of p65 at s534, mediated by ikk (ikb kinase) alfa and beta.
16. M1_polarization (phenotype) up-regulates IL1B (indirect).
  Evidence (PMID 32454942; Homo sapiens, macrophage): Macrophages and microglia show a high plasticity and have been arbitrarily classified into "M1" (proinflammatory) and "M2" (prorepair, anti-inflammatory) phenotypes depending on their activation state, although it is now widely accepted that this classification is hugely oversimplified, particularly for microglia, and only partially reflects the real situation. According to the M1/M2 model, M1 polarized cells are characterized by the release of proinflammatory mediators, such as TNF, IL-1β, and IFNγ
17. M1_polarization (phenotype) up-regulates TNF (indirect).
  Evidence (PMID 32454942; Homo sapiens, macrophage): Macrophages and microglia show a high plasticity and have been arbitrarily classified into "M1" (proinflammatory) and "M2" (prorepair, anti-inflammatory) phenotypes depending on their activation state, although it is now widely accepted that this classification is hugely oversimplified, particularly for microglia, and only partially reflects the real situation. According to the M1/M2 model, M1 polarized cells are characterized by the release of proinflammatory mediators, such as TNF, IL-1β, and IFNγ
18. M2_polarization (phenotype) increases the expression of IL10 (indirect).
  Evidence (PMID 22933625): P38 activation contributes to the macrophage phenotype switch in injured muscle, which could elevate production of IL-10 (63), creating positive feedback for the phenotype switch
19. M2_polarization (phenotype) up-regulates IL10 (indirect).
  Evidence (PMID 32454942; Homo sapiens, macrophage): Macrophages and microglia show a high plasticity and have been arbitrarily classified into "M1" (proinflammatory) and "M2" (prorepair, anti-inflammatory) phenotypes depending on their activation state, although it is now widely accepted that this classification is hugely oversimplified, particularly for microglia, and only partially reflects the real situation. M2 polarized cells express a variety of anti-inflammatory mediators, such as IL-4, IL-10, and transforming growth factor-β (TGF-β), and contribute to immunoregulation
20. M2_polarization (phenotype) up-regulates IL4 (indirect).
  Evidence (PMID 32454942; Homo sapiens, macrophage): Macrophages and microglia show a high plasticity and have been arbitrarily classified into "M1" (proinflammatory) and "M2" (prorepair, anti-inflammatory) phenotypes depending on their activation state, although it is now widely accepted that this classification is hugely oversimplified, particularly for microglia, and only partially reflects the real situation. M2 polarized cells express a variety of anti-inflammatory mediators, such as IL-4, IL-10, and transforming growth factor-β (TGF-β), and contribute to immunoregulation
21. TNF (Tumor necrosis factor) up-regulates the activity of NfKb-p65/p50 (complex) (indirect).
  Evidence (PMID 8530143; Homo sapiens): Data from our laboratory demonstrate that the TNF signal transduction pathway-mediating NF-kappa B activation involves two phospholipases, a phosphatidylcholine-specific phospholipase C (PC-PLC) and an endosomal acidic sphingomyelinase (aSMase). The aSMase activation by TNF is secondary to the generation of 1,2-diacylglycerol (DAG) produced by a TNF-responsive PC-PLC. SMase and its product ceramide induce degradation of the NF-kappa B inhibitor I kappa B as well as NF-kappa B activation.
22. TNF increases the expression of IL6 by transcriptional regulation (indirect).
  Evidence (PMID 32446778; Homo sapiens; doi: 10.1016/j.cytogfr.2020.05.003): Interleukin-6 (IL-6) deserves a more extensive discussion in view of its involvement in the coronavirus-induced cytokine storm. The production of this cytokine is increased by IL-1β and tumor necrosis factor (TNF- α)
23. TNF up-regulates the activity of TNFRSF1A by binding.
  Evidence (PMID 17151142; Homo sapiens): TNF-α has two distinct plasma membrane receptors known as p55 and p75. These data indicate that myogenic activation of p38 requires TNF-alpha receptor-mediated signaling
  Evidence (PMID 14732063; Homo sapiens): Tumour necrosis factor (TNF) exerts two main effects: a beneficial one as an anti-infection, anti-tumour cytokine, and a detrimental one in the systemic inflammatory response syndrome (SIRS). Two receptors (TNF-R) mediate these effects. two distinct types of TNF-Rs have been identified and molecularly cloned: TNF-R55 (also referred to as TNFR1, p55 or CD120a) and TNF-R75 (also called TNFR2, p75 or CD120b)
  Evidence (PMID 21133840; Homo sapiens): TNF alpha and IFN gamma exhibit a cross-talk at the level of TNFR1 to induce activation of macrophages
  Evidence (PMID 23070005; Homo sapiens): For TNFR1, the cytokine TNFα binds to the receptor and triggers its trimerization, which leads to the assembly of the receptor complex and initiation of signaling.
  Evidence (PMID 10634209; Homo sapiens): TNF-induced apoptosis is mediated primarily through the activation of type I receptors
  Evidence (PMID 11502070; Homo sapiens): Binding of tnf to the extracellular domain of tnfrsf1a leads to homotrimerization.
24. IL1B (Interleukin-1 beta) up-regulates the activity of STAT3 (indirect).
  Evidence (PMID 32454942; Homo sapiens, helper T-lymphocyte): IL-1β, an inflammatory cytokine primarily expressed in activated macrophages, monocytes, and microglia, significantly contributes to MS development. IL-1β promotes differentiation of T cells into Th17 cells via the STAT3 pathway and thereby promotes and aggravates the inflammatory environment in the CNS
25. IL1B increases the expression of IL6 by transcriptional regulation (indirect).
  Evidence (PMID 32446778; Homo sapiens; doi: 10.1016/j.cytogfr.2020.05.003): Interleukin-6 (IL-6) deserves a more extensive discussion in view of its involvement in the coronavirus-induced cytokine storm. The production of this cytokine is increased by IL-1β and tumor necrosis factor (TNF- α)
26. IL1B up-regulates the activity of IL1R1 by binding.
  Evidence (PMID 24166242; Homo sapiens, macrophage): Pro-IL-1beta, mIL-1beta and mIL-beta all bind to IL-1RI, which recruits the IL-1 receptor accessory protein (IL-1RAcP) as a co-receptor.
27. IL1B up-regulates IL1R1 by binding.
  Evidence (PMID 9625767; Homo sapiens, skin): Il-1 binding to its receptor triggers a cascade of signaling events, including activation of the stress-activated mitogen-activated protein (map) kinases, c-jun nh2-terminal kinase (jnk) and p38 map kinase, as well as transcription factor nuclear factor kappab (nf-kappab).
28. IL4 (Interleukin-4) up-regulates the activity of IL4R by binding.
  Evidence (PMID 18852293; Homo sapiens, macrophage): IL-4 signals through the type I (IL-4Ralpha/common gamma-chain [gammac]) and the type II (IL-4Ralpha/-13Ralpha1) IL-4 receptors, whereas IL-13 utilizes only the type II receptor.
29. IL4 up-regulates IL4R by binding.
  Evidence (PMID 10219247; in vitro): Nterleukin-4 (il-4) is a principal regulatory cytokine during an immune response and a crucial determinant for allergy and asthma. Il-4 binds with high affinity and specificity to the ectodomain of the il-4 receptor alpha chain (il4-bp).
  Evidence (PMID 12704343; Homo sapiens): IL-4R Is a 140-kd protein that binds il-4 with high affinity
30. IL6 (Interleukin-6) up-regulates the activity of STAT3 (indirect).
  Evidence (PMID 23869758; Rattus norvegicus, skeletal muscle): IL-6 induced dose-dependent increase in satellite cell proliferation by activating the JAK2/STAT3/cyclin D1 pathway.Treatment with 1 ng/ml IL-6 for 3 h significantly increased p-STAT3+/MyoD+ cell numbers by 44% compared to control media only .
31. IL6 up-regulates the activity of IL6ST by binding.
  Evidence (PMID 15895091; Homo sapiens, leukemia cell): A crystal structure of the ligand-binding domains of gp130 in complex with human interleukin-6 (il-6) and its a-receptor (il-6ralpha) revealed a hexameric architecture in which the gp130 membrane-distal regions were approximately 100 a apart, in contrast to the close apposition seen between short cytokine receptor complexes.
32. IL6 up-regulates the activity of IL6ST (indirect).
  Evidence (PMID 8511589; in vitro): The biological functions of interleukin-6 (IL-6) are mediated through a signal-transducing component of the IL-6 receptor, gp130, which is associated with the ligand-occupied IL-6 receptor (IL-6R) protein. Binding of IL-6 to IL-6R induced disulfide-linked homodimerization of gp130. Tyrosine kinase activity was associated with dimerized but not monomeric gp130 protein. Substitution of serine for proline residues 656 and 658 in the cytoplasmic motif abolished tyrosine kinase activation and cellular responses but not homodimerization of gp130.
33. IL6 up-regulates the activity of IL6R by binding.
  Evidence (PMID 18923185; Homo sapiens): IL-6 and IL-11 are the only members of the family that signal via the induction of a gp130 homodimer after binding their specific -receptors, IL-6R and IL-11R. When IL-6 binds to the homodimerized IL-6Rα/gp130Rβ, it results in a signaling cascade that is initiated by the autophoshorylation and activation of JAK.
34. IL6 up-regulates IL6R by binding.
  Evidence (PMID 23663276; Homo sapiens, muscle, skeletal muscle): In classical il-6 signaling, the cytokine first binds to the membrane-bound il-6 receptor (il-6r;cd126) that is induced to associate with a homodimer of gp130 which then transmits the intracellular signal.
  Evidence (PMID 8676083; Homo sapiens, neuron, brain): We first observed that cultured mouse embryonic dorsal root ganglia exhibited dramatic neurite extension by simultaneous addition of il-6 and soluble il-6r (sil-6r), a complex that is known to interact with and activate a signal transducing receptor component, gp130
  Evidence (PMID 15895091; Homo sapiens): We show that the augmentation of the il6 signal by recombinant il6 receptors (ril6r) delivery allows the functional recovery of phagocytes in a peritonitis mouse model.
35. TGFBR1 (TGF-beta receptor type-1) up-regulates the activity of SMAD2 by phosphorylation at Ser467 (SVRCSSMs), Ser465 (SPSVRCSsMS).
  Evidence (PMID 9346908; Chlorocebus aethiops): Recently, it was demonstrated that Smad2 interacts transiently with and is a direct substrate of the transforming growth factor-beta (TGF-beta) type I receptor, TbetaRI. Phosphorylation sites on Smad2 were localized to a carboxyl-terminal fragment containing three serine residues at positions 464, 465, and 467. These results indicate that receptor-dependent phosphorylation of Smad2 on serines 465 and 467 is required in mammalian cells to permit association with Smad4 and to propagate TGF-_ signals.
  Evidence (PMID 10973958; Homo sapiens, macrophage): The pathway restricted (r)Smads (e.g. Smad1, 2, 3, and 5) are serine/threonine kinase activated proteins that interact in an unphosphorylated state with a TGF-b superfamily receptor. Upon ligand binding they are phosphorylated by the receptor and released.
  Evidence (PMID 9346908; Chlorocebus aethiops, COS-1 cell): Recently, it was demonstrated that Smad2 interacts transiently with and is a direct substrate of the transforming growth factor-_ (TGF-_) type I receptor, T_RI. Phosphorylation sites on smad2 were localized to a carboxyl-terminal fragment containing three serine residues at positions 464, 465, and 467. In this report, we show that T_RI specifically phosphorylates Smad2 on serines 465 and 467.These results indicate that receptor-dependent phosphorylation of Smad2 on serines 465 and 467 is required in mammalian cells to permit association with Smad4 and to propagate TGF-_ signals.
36. TGFBR1 up-regulates the activity of SMAD3 by phosphorylation at Ser423 (SPSIRCSsVS), Ser425 (SIRCSSVs).
  Evidence (PMID 19458083; Mus musculus, Mv1Lu cell, C2C12 cell): A major event leading to smad3 activation is the tgf-beta-induced, tbetari-mediated phosphorylation at two c-terminal serine residues, ser-423 and ser-425, which triggers dissociation of smad3 from its receptors to form a complex with smad4 and accumulate in the nucleus
  Evidence (PMID 19458083; Mus musculus, Mv1Lu cell, C2C12 cell): A major event leading to Smad3 activation is the TGF-beta-induced, TbetaRI-mediated phosphorylation at two C-terminal serine residues, Ser-423 and Ser-425, which triggers dissociation of Smad3 from its receptors to form a complex with Smad4 and accumulate in the nucleus
  Evidence (PMID 19701891; Homo sapiens): The binding of TGF‐β1 to its receptor complex activates the intracellular kinase domain of TGF‐βRII, which leads to the phosphorylation and activation of Smad2, Smad3 and Smad4 as well as non‐Smad proteins (Smad‐independent pathway)
37. IL6ST (Interleukin-6 receptor subunit beta) up-regulates JAK1 by binding.
  Evidence (PMID 24710148; Homo sapiens): The binding of lif to the lifr induces its heterodimerization with gp130. The formation of this complex results in the activation of the receptor-associated janus kinases (jaks), in the phosphorylation of receptor docking sites, and finally in the recruitment of src homology-2 (sh2) domain containing proteins such as stat3 (signal transducer and activator of transcription 3).
38. IL6ST up-regulates the activity of JAK2 by phosphorylation at Tyr1007 (VLPQDKEyYKVKEPG), Tyr1008 (LPQDKEYyKVKEPGE).
  Evidence (PMID 9716487; Homo sapiens): All IL-6-type cytokines recruit gp130to their receptot complexes They either signal via gp130 alone [8] or in combination with LIFR [9] or the recently cloned OSMR [10], which are all able to activate Jaks proteins. Two tyrosine residues at the corresponding positions of Jak2 (tyrosine-1007 and tyrosine-1008) were found to be phosphorylated, and a single mutation of tyrosine-1007 eliminated essentially all tyrosine kinase activity [59].
39. IL6ST up-regulates JAK1.
  Evidence (PMID 23663276; Homo sapiens, muscle, skeletal muscle): Il-6 family members typically signal through the common gp130 receptor, with the janus kinase/signal transducer and activator of transcription (jak/stat) pathway being the major intracellular mediator of their effects.
40. IL6ST up-regulates the activity of IL6ST by phosphorylation at Ser661 (NVPDPSKsHIAQWSP), Ser659 (WPNVPDPsKSHIAQW).
  Evidence (PMID 8511589; in vitro): The biological functions of interleukin-6 (IL-6) are mediated through a signal-transducing component of the IL-6 receptor, gp130, which is associated with the ligand-occupied IL-6 receptor (IL-6R) protein. Binding of IL-6 to IL-6R induced disulfide-linked homodimerization of gp130. Tyrosine kinase activity was associated with dimerized but not monomeric gp130 protein. Substitution of serine for proline residues 656 and 658 in the cytoplasmic motif abolished tyrosine kinase activation and cellular responses but not homodimerization of gp130.
41. IRAK1 (Interleukin-1 receptor-associated kinase 1) up-regulates STAT3 by phosphorylation at Ser727 (NTIDLPMsPRTLDSL).
  Evidence (PMID 15465816; Homo sapiens): Irak1 can directly use stat3 as a substrate and cause stat3 serine 727 phosphorylation.
42. IRAK1 up-regulates the activity of IRAK1 by phosphorylation at Thr387 (RTQTVRGtLAYLPEE), Thr209 (LCEISRGtHNFSEEL), Thr66 (CERSGQRtASVLWPW), Ser376 (GSSPSQSsMVARTQT).
  Evidence (PMID 14625308; Homo sapiens): Sequential autophosphorylation steps in the interleukin-1 receptor-associated kinase-1 regulate its availability as an adapter in interleukin-1 signalingthis identifies irak-1 as a novel type of adapter protein, which employs its own kinase activity to introduce negative charges adjacent to the protein interaction domain, which anchors irak-1 at the active receptor complex. Thus, irak-1 regulates its own availability as an adapter molecule by sequential autophosphorylation.
  Evidence (PMID 11960013; in vitro): In vitro the IRAK-1 activation loop is a good substrate for IRAK-4, and that T387 and S376 are the main sites of phosphorylation by both IRAK-1 and IRAK-4.
  Evidence (PMID 14625308; Homo sapiens, HEK-293 cell): Sequential autophosphorylation steps in the interleukin-1 receptor-associated kinase-1 regulate its availability as an adapter in interleukin-1 signalingthis identifies irak-1 as a novel type of adapter protein, which employs its own kinase activity to introduce negative charges adjacent to the protein interaction domain, which anchors irak-1 at the active receptor complex. Thus, irak-1 regulates its own availability as an adapter molecule by sequential autophosphorylation
  Evidence (PMID 12138165; Chlorocebus aethiops, COS-1 cell): T66E mutations interfered with the ability of IRAK to autophosphorylate. Thr-66 mutations abolished the capacity of IRAK to dimerize.
43. IL6R (Interleukin-6 receptor subunit alpha) up-regulates the activity of JAK2 by phosphorylation.
  Evidence (PMID 23869758; Homo sapiens): On binding of IL-6 to its receptor IL-6R, JAK2 is phosphorylated, then STAT3 is phosphorylated by JAK2
44. IL6R up-regulates IL6ST by binding.
  Evidence (PMID 23663276; Homo sapiens): In classical il-6 signaling, the cytokine first binds to the membrane-bound il-6 receptor (il-6r;cd126) that is induced to associate with a homodimer of gp130 which then transmits the intracellular signal.
  Evidence (PMID 11238858; Homo sapiens, lymphoma cell): Part of the receptor for interleukin 6. Binds to il6 with low affinity, but does not transduce a signal. Signal activation necessitate an association with il6st. Activation may lead to the regulation of the immune response, acute-phase reactions and hematopoiesis.
45. IL1R1 (Interleukin-1 receptor type 1) up-regulates the activity of NfKb-p65/p50 (complex) (indirect).
  Evidence (PMID 9625767; Homo sapiens): Il-1 binding to its receptor triggers a cascade of signaling events, including activation of the stress-activated mitogen-activated protein (map) kinases, c-jun nh2-terminal kinase (jnk) and p38 map kinase, as well as transcription factor nuclear factor kappab (nf-kappab)
46. IL1R1 up-regulates the activity of IRAK1 (indirect).
  Evidence (PMID 14625308; Homo sapiens, HEK-293 cell): Formation of the signaling il-1 receptor complex results in the activation and hyperphosphorylation of irak-1.
47. TNFRSF1A (Tumor necrosis factor receptor superfamily member 1A) up-regulates the activity of TRADD by binding.
  Evidence (PMID 11502070; Homo sapiens): The death domain of tnfrsf1a provides a novel molecular interface that interacts specifically with the death domain of tradd.
  Evidence (PMID 7758105; Homo sapiens, HEK-293 cell): We have identified a novel 34 kda protein, designated tradd, that specifically interacts with an intracellular domain of tnfr1 tradd interacts with the death domain of tnfrsf1a to initiate distinct signaling cascades for two of the most important biological activities of tnf, nf-kb activation and programmed cell death tradd, a novel protein that specifically interacts with the death domain of tnfr1 and activates signaling pathways for both of these activities when overexpressed.
  Evidence (PMID 21232017; Mus musculus, MEF cell, macrophage): TRADD and RIP1 contain a C‐terminal death domain which mediates binding to the death domain of TNFR1. Upon association with ligated TNFR1, TRADD further recruits the adapter protein TRAF2 via its N‐terminal TRAF‐binding domain
48. SMAD3 (SMAD family member 3) up-regulates the activity of SMAD3 by binding.
  Evidence (PMID 9670020; Chlorocebus aethiops): Smad2 and Smad3 form homo-oligomers upon phosphorylation by the constitutively active TGF-beta type I receptor, and this oligomerization does not require Smad4
49. SMAD3 up-regulates the activity of SMAD4 by binding.
  Evidence (PMID 9843571; Homo sapiens): TGF-² treatment initiates a kinase cascade that results in the phosphorylation of Smad3, followed by its heteromerization with Smad4 and subsequent translocation into the nucleus.
50. SMAD2 up-regulates the activity of SMAD2 by binding.
  Evidence (PMID 9670020; Homo sapiens): Smad2 and Smad3 form homo-oligomers upon phosphorylation by the constitutively active TGF-beta type I receptor, and this oligomerization does not require Smad4
51. SMAD2 up-regulates the activity of SMAD4 by binding; regulator modified by phosphorylation:Ser465;Ser467.
  Evidence (PMID 11274206; Homo sapiens): the receptor-regulated Smad, such as Smad2, forms a heterocomplex with the co-mediator Smad, Smad4
52. TRADD (Tumor necrosis factor receptor type 1-associated DEATH domain protein) up-regulates the activity of RIPK1 by binding.
  Evidence (PMID 8612133; Homo sapiens): We show that tradd interacts strongly with rip;rip is a serinethreonine kinase that is recruited by tradd to tnfr1 in a tnf-dependent process.
53. SMAD2/SMAD4 (complex: SMAD4, SMAD2) up-regulates M2_polarization (phenotype) (indirect).
  Evidence (PMID 22703233; Homo sapiens): Our results establish a novel biological role for TGFbeta signaling in controlling expression of genes characteristic for alternatively activated macrophages. We speculate that lack of TbetaRII signaling reduces the anti-inflammatory M2 phenotype of macrophages because of reduced expression of these products.
  Evidence (PMID 27418133; Homo sapiens): The SMAD2/3 and PI3K/AKT signaling pathways were crucial for TGF-?-induced SNAIL overexpression in THP-1 cells. These findings suggest that TGF-? skews macrophage polarization towards a M2-like phenotype via SNAIL up-regulation, and blockade of TGF-?/SNAIL signaling restores the production of pro-inflammatory cytokines

Genes: CHUK, IKBKB, IKBKG, IL10, IL10RA, IL13, IL1B, IL1R1, IL4, IL4R, IL6, IL6R, IL6ST, IRAK1, JAK1, JAK2, NFKB1, PPARG, RELA, RIPK1, SMAD2, SMAD3, SMAD4, SOCS1, SOCS3, STAT1, STAT3, STAT6, TGFB1, TGFBR1, TNF, TNFRSF1A, TRADD

Pathway: Macrophage: Polarization and myogenesis (part 2 of 2)
SIGNOR pathway: SIGNOR-MacroPol